Data on one enzyme class from the literature (BRENDA) (part 11 of 21)
Reaction: colominic acid + H2O = sialic acid + lactose

IC50 (continued):
- 0.022 mM for 2-(3,4-dihydroxyphenyl)-3,5,7-trihydroxy-4H-chromen-4-one (in 50 mM Tris-HCl pH 7.5, at 25°C); Trypanosoma cruzi [Arioka 2010]
- 0.02203 mM for cristacarpin; Vibrio cholerae serotype O1 [Nguyen 2010]
- 0.0225 mM for (4R)-2-(2-nitrophenyl)-1,3-thiazolidine-4-carboxylic acid (pH and temperature not specified in the publication); influenza A virus [Liu 2011]
- 0.0234 mM for (4R)-2-(4-cyanophenyl)-1,3-thiazolidine-4-carboxylic acid (pH and temperature not specified in the publication); influenza A virus [Liu 2011]
- 0.0243 mM for 2'-methoxy-isoliquiritigenin; unidentified influenza virus [Ryu 2010]
- 0.0251 mM for coptisine (in 50 mM sodium acetate buffer (pH 5.0), at 22°C); Clostridium perfringens [Kim 2014]
- 0.02534 mM for quercetin; Clostridium perfringens [Nguyen 2010]
- 0.02639 mM for erysubin D; Clostridium perfringens, Vibrio cholerae serotype O1 [Nguyen 2010]
- 0.02714 mM for erythribyssin L; Vibrio cholerae serotype O1 [Nguyen 2010]
- 0.02774 mM for erystagallin A; Vibrio cholerae serotype O1 [Nguyen 2010]
- 0.0278 mM for licocoumarone; unidentified influenza virus [Ryu 2010]
- 0.02954 mM for demethylmedicarpin; Vibrio cholerae serotype O1 [Nguyen 2010]
- 0.031 mM for 5-acetamido-2,6-anhydro-9-azido-3,5,9-trideoxy-D-glycero-D-galacto-non-2-enonic acid (with Neu5Acalpha(2->6)Galbeta4-nitrophenyl as substrate, at pH 5.0 and 37°C); Homo sapiens [Khedri 2012]
- 0.0314 mM for phaseollin; Vibrio cholerae serotype O1 [Nguyen 2010]
- 0.032 mM for (2R,3R,4S)-3-(acetylamino)-2-[(1S,2S)-3-(butyrylamino)-1,2-dihydroxypropyl]-4-hydroxy-3,4-dihydro-2H-pyran-6-carboxylic acid; Homo sapiens [Magesh 2008]
- 0.032 mM for 2-deoxy-2,3-dehydro-N-acetylneuraminic acid (with Neu5Acalpha(2->6)Galbeta4-nitrophenyl as substrate, at pH 5.0 and 37°C); Homo sapiens [Khedri 2012]
- 0.0326 mM for pseudodehydrocorydaline (in 50 mM sodium acetate buffer (pH 5.0), at 22°C); Clostridium perfringens [Kim 2014]
- 0.03355 mM for phaseollin; Clostridium perfringens [Nguyen 2010]
- 0.034 mM for 2,6-anhydro-3,5-dideoxy-5-glycolylamido-D-glycero-D-galactonon-2-enonic acid (pH 5.5, 37°C); Homo sapiens [Li 2011a]
- 0.0344 mM for peramivir (mutant enzyme R152K, at 37°C, pH not specified in the publication); unidentified influenza virus [Tu 2018]
- 0.0364 mM for kumatakenin; unidentified influenza virus [Ryu 2010]
- 0.037 mM for Jatrorrhizine (in 50 mM sodium acetate buffer (pH 5.0), at 22°C); Clostridium perfringens [Kim 2014]
- 0.039 mM for 3,5,7-trihydroxy-2-(3,4,5-trihydroxyphenyl)-4H-chromen-4-one (in 50 mM Tris-HCl pH 7.5, at 25°C); Trypanosoma cruzi [Arioka 2010]
- 0.03936 mM for zanamivir (mutant enzyme R152K, at 37°C, pH not specified in the publication); unidentified influenza virus [Tu 2018]
- 0.04 mM for 5-acetamido-2,6-anhydro-9-azido-3,5,9-trideoxy-D-glycero-D-galacto-non-2-enonic acid (with Neu5Acalpha(2->6)Galbeta4-nitrophenyl as substrate, at pH 5.0 and 37°C); Clostridium perfringens [Khedri 2012]
- 0.041 mM for 5-acetamido-2,6-anhydro-3,5-dideoxy-9-O-methyl-D-glycero-D-galacto-non-2-enonic acid (with Neu5Acalpha(2->6)Galbeta4-nitrophenyl as substrate, at pH 5.0 and 37°C); Homo sapiens [Khedri 2012]
- 0.0413 mM for dehydrocorybulbine (in 50 mM sodium acetate buffer (pH 5.0), at 22°C); Clostridium perfringens [Kim 2014]
- 0.0422 mM for siastatin B (at pH 7.2 and 37°C); Clostridium perfringens [Li 2014]
- 0.043 mM for 5-acetamido-2,6-anhydro-9-azido-3,5,9-trideoxy-D-glycero-D-galacto-non-2-enonic acid (with Neu5Acalpha(2->3)Galbeta-4-nitrophenyl as substrate, at pH 5.0 and 37°C); Homo sapiens [Khedri 2012]
- 0.0431 mM for (4R)-2-(furan-2-yl)-1,3-thiazolidine-4-carboxylic acid (pH and temperature not specified in the publication); influenza A virus [Liu 2011]
- 0.0462 mM for erythribyssin D; Vibrio cholerae serotype O1 [Nguyen 2010]
- 0.0468 mM for liquiritigenin; unidentified influenza virus [Ryu 2010]
- 0.05 mM for 5,6,7-trihydroxy-2-(4-hydroxyphenyl)-4H-chromen-4-one (in 50 mM Tris-HCl pH 7.5, at 25°C); Trypanosoma cruzi [Arioka 2010]
- 0.05311 mM for neorautenol; Vibrio cholerae serotype O1 [Nguyen 2010]
- 0.055 mM for 5,6,7-trihydroxy-2-(4-hydroxyphenyl)-4H-chromen-4-one (in 50 mM Tris-HCl pH 7.5, at 25°C); Homo sapiens [Arioka 2010]
- 0.058 mM for (2R,3R,4S)-3-(acetylamino)-2-[(1S,2S)-3-(acetylamino)-1,2-dihydroxypropyl]-4-hydroxy-3,4-dihydro-2H-pyran-6-carboxylic acid; Homo sapiens [Magesh 2008]
- 0.058 mM for 2-(3,4-dihydroxyphenyl)-3,5,7-trihydroxy-4H-chromen-4-one (in 50 mM Tris-HCl pH 7.5, at 25°C); Trypanosoma cruzi [Arioka 2010]
- 0.059 mM for 5-acetamido-2,6-anhydro-9-azido-3,5,9-trideoxy-D-glycero-D-galacto-non-2-enonic acid (with Neu5Acalpha(2->3)Galbeta-4-nitrophenyl as substrate, at pH 5.0 and 37°C); Clostridium perfringens [Khedri 2012]
- 0.06475 mM for isoneorautenol; Vibrio cholerae serotype O1 [Nguyen 2010]
- 0.0652 mM for pseudocoptisine (in 50 mM sodium acetate buffer (pH 5.0), at 22°C); Clostridium perfringens [Kim 2014]
- 0.07 mM for 5,7-dihydroxy-2-(2-hydroxyphenyl)-4H-chromen-4-one (in 50 mM Tris-HCl pH 7.5, at 25°C); Homo sapiens [Arioka 2010]
- 0.0771 mM for erythribyssin D; Clostridium perfringens [Nguyen 2010]
- 0.07773 mM for erythribyssin M; Vibrio cholerae serotype O1 [Nguyen 2010]
- 0.078 mM for 5,7-dihydroxy-2-(4-hydroxyphenyl)-4H-chromen-4-one (in 50 mM Tris-HCl pH 7.5, at 25°C); Trypanosoma cruzi [Arioka 2010]
- 0.07812 mM for oseltamivir (mutant enzyme R152K/V94I, at 37°C, pH not specified in the publication); unidentified influenza virus [Tu 2018]
- 0.0823 mM for liquiritin; unidentified influenza virus [Ryu 2010]
- 0.0924 mM for isoglycyrol; unidentified influenza virus [Ryu 2010]
- 0.0969 mM for glaucine (in 50 mM sodium acetate buffer (pH 5.0), at 22°C); Clostridium perfringens [Kim 2014]
- 0.1 mM for 5,6,7-trihydroxy-2-phenyl-4H-chromen-4-one (in 50 mM Tris-HCl pH 7.5, at 25°C); Trypanosoma cruzi [Arioka 2010]
- 0.1 mM for 6-chloro-9,10-dihydro-4,5,7-trihydroxy-9,10-dioxo-2-anthracenecarboxylic acid (IC50 above 0.1 mM, in 50 mM Tris-HCl pH 7.5, at 25°C); Homo sapiens [Arioka 2010]
- 0.10048 mM for oseltamivir (mutant enzyme R368K, at 37°C, pH not specified in the publication); unidentified influenza virus [Tu 2018]
- 0.11 mM for 1,3,8-trihydroxy-6-methylanthracene-9,10-dione (in 50 mM Tris-HCl pH 7.5, at 25°C); Trypanosoma cruzi [Arioka 2010]
- 0.11 mM for 2,6-anhydro-9-azido-5-(2-azidoacetamido)-3,5,9-trideoxy-D-glycero-D-galacto-non-2-enonic acid (with Neu5Acalpha(2->6)Galbeta4-nitrophenyl as substrate, at pH 5.0 and 37°C); Vibrio cholerae [Khedri 2012]
- 0.11 mM for 3,5,7-trihydroxy-2-(4-hydroxyphenyl)-4H-chromen-4-one (in 50 mM Tris-HCl pH 7.5, at 25°C); Trypanosoma cruzi [Arioka 2010]
- 0.12 mM for (3E)-3-(1,3-benzothiazol-2-yl)-4-(2,5-dimethylphenyl)but-3-enoate; Trypanosoma cruzi [Neres 2009]
- 0.12 mM for (3E)-3-(1,3-benzothiazol-2-yl)-4-(3-fluorophenyl)but-3-enoate; Trypanosoma cruzi [Neres 2009]
- 0.12 mM for 5-acetamido-2,6-anhydro-3,5-dideoxy-9-O-methyl-D-glycero-D-galacto-non-2-enonic acid (with Neu5Acalpha(2->6)Galbeta4-nitrophenyl as substrate, at pH 5.0 and 37°C); Vibrio cholerae [Khedri 2012]
- 0.124 mM for isoliquiritin; unidentified influenza virus [Ryu 2010]
- 0.13 mM for 2-(3,4-dihydroxyphenyl)-3,5,7-trihydroxy-4H-chromen-4-one (in 50 mM Tris-HCl pH 7.5, at 25°C); Homo sapiens [Arioka 2010]
- 0.13 mM for 3,5,7-trihydroxy-2-(3,4,5-trihydroxyphenyl)-4H-chromen-4-one (in 50 mM Tris-HCl pH 7.5, at 25°C); Homo sapiens [Arioka 2010]
- 0.13 mM for 4,5-dihydroxy-9,10-dioxo-9,10-dihydroanthracene-2-carboxylic acid (in 50 mM Tris-HCl pH 7.5, at 25°C); Homo sapiens [Arioka 2010]
- 0.13 mM for 5,6,7-trihydroxy-2-phenyl-4H-chromen-4-one (in 50 mM Tris-HCl pH 7.5, at 25°C); Homo sapiens [Arioka 2010]
- 0.135 mM for 5-(acetylamino)-2,6-anhydro-9-[(cyclopentylcarbonyl)amino]-3,5,9-trideoxy-L-glycero-L-altro-non-2-enonic acid; Homo sapiens [Magesh 2008]
- 0.14 mM for 5-hydroxy-2-(4-hydroxyphenyl)-7-methoxy-4H-chromen-4-one (in 50 mM Tris-HCl pH 7.5, at 25°C); Trypanosoma cruzi [Arioka 2010]
- 0.14252 mM for oseltamivir (mutant enzyme R152K, at 37°C, pH not specified in the publication); unidentified influenza virus [Tu 2018]
- 0.143 mM for 2-deoxy-2,3-dehydro-N-acetylneuraminic acid; Homo sapiens [Magesh 2008]
- 0.15 mM for (3E)-3-(1,3-benzothiazol-2-yl)-4-[2-(propan-2-yloxy)phenyl]but-3-enoate; Trypanosoma cruzi [Neres 2009]
- 0.15 mM for (3E)-3-(1,3-benzothiazol-2-yl)-4-[2-methyl-5-(trifluoromethyl)phenyl]but-3-enoate; Trypanosoma cruzi [Neres 2009]
- 0.15 mM for 2,6-anhydro-9-azido-3,5,9-trideoxy-5-(2-hydroxyacetamido)-D-glycero-D-galacto-non-2-enonic acid (with Neu5Acalpha(2->3)Galbeta-4-nitrophenyl as substrate, at pH 5.0 and 37°C); Homo sapiens [Khedri 2012]
- 0.15 mM for myricetin (in 50 mM Tris-HCl pH 7.5, at 25°C); Homo sapiens [Arioka 2010]
- 0.16 mM for (3E)-3-(1,3-benzothiazol-2-yl)-4-(2-ethoxyphenyl)but-3-enoate; Trypanosoma cruzi [Neres 2009]
- 0.16 mM for 2-(3,4-dihydroxyphenyl)-3,5,7-trihydroxy-4H-chromen-4-one (in 50 mM Tris-HCl pH 7.5, at 25°C); Homo sapiens [Arioka 2010]
- 0.18 mM for (3E)-3-(1,3-benzothiazol-2-yl)-4-(3,4-dimethoxyphenyl)but-3-enoate; Trypanosoma cruzi [Neres 2009]
- 0.19 mM for 2,6-anhydro-9-azido-3,5,9-trideoxy-5-(2-hydroxyacetamido)-D-glycero-D-galacto-non-2-enonic acid (with Neu5Acalpha(2->6)Galbeta4-nitrophenyl as substrate, at pH 5.0 and 37°C); Homo sapiens [Khedri 2012]
- 0.2 mM for 2,3-dehydro-2-deoxy-N-acetylneuraminic acid; Streptococcus pneumoniae [Parker 2009]
- 0.2054 mM for erythribyssin M; Clostridium perfringens [Nguyen 2010]
- 0.21 mM for 2-([4,5-dimethyl-3-(propoxycarbonyl)thiophen-2-yl]carbamoyl)cyclohexanecarboxylate; Trypanosoma cruzi [Neres 2009]
- 0.23 mM for 3,5,7-trihydroxy-2-(4-hydroxyphenyl)-4H-chromen-4-one (in 50 mM Tris-HCl pH 7.5, at 25°C); Homo sapiens [Arioka 2010]
- 0.23 mM for 5,7-dihydroxy-3-(4-hydroxyphenyl)-4H-chromen-4-one (in 50 mM Tris-HCl pH 7.5, at 25°C); Trypanosoma cruzi [Arioka 2010]
- 0.31 mM for 5-acetamido-2,6-anhydro-3,5-dideoxy-9-O-methyl-D-glycero-D-galacto-non-2-enonic acid (with Neu5Acalpha(2->6)Galbeta4-nitrophenyl as substrate, at pH 5.0 and 37°C); Clostridium perfringens [Khedri 2012]
- 0.34 mM for 5,7-dihydroxy-2-phenyl-4H-chromen-4-one (in 50 mM Tris-HCl pH 7.5, at 25°C); Trypanosoma cruzi [Arioka 2010]
- 0.36 mM for 5,7-dihydroxy-2-(2-hydroxyphenyl)-4H-chromen-4-one (in 50 mM Tris-HCl pH 7.5, at 25°C); Trypanosoma cruzi [Arioka 2010]
- 0.38 mM for 5,7-dihydroxy-3-(4-hydroxyphenyl)-4H-chromen-4-one (in 50 mM Tris-HCl pH 7.5, at 25°C); Homo sapiens [Arioka 2010]
- 0.43 mM for 9,10-dioxo-9,10-dihydroanthracene-2-carboxylic acid (in 50 mM Tris-HCl pH 7.5, at 25°C); Trypanosoma cruzi [Arioka 2010]
- 0.44 mM for 5-(acetylamino)-6-aminopyridine-2-carboxylic acid; Trypanosoma cruzi [Neres 2007]
- 0.46 mM for 5-acetamido-2,6-anhydro-3,5-dideoxy-9-O-methyl-D-glycero-D-galacto-non-2-enonic acid (with Neu5Acalpha(2->3)Galbeta-4-nitrophenyl as substrate, at pH 5.0 and 37°C); Clostridium perfringens [Khedri 2012]
- 0.47 mM for 7-hydroxy-2-(4-hydroxyphenyl)-4H-chromen-4-one (in 50 mM Tris-HCl pH 7.5, at 25°C); Homo sapiens [Arioka 2010]
- 0.54 mM for 4-(acetylamino)-3-(hydroxymethyl)benzoic acid; Trypanosoma cruzi [Neres 2007]
- 0.54 mM for 5-(ethanethioylamino)pyridine-2-carboxylic acid; Trypanosoma cruzi [Neres 2007]
- 0.552 mM for 4-acetamido-5-(biphenyl-4-ylcarboxamido)-2-fluorobenzoic acid (isoform NEU2); Homo sapiens [Magesh 2009]
- 0.565 mM for 5-(acetylamino)-2,6-anhydro-3,5,9-trideoxy-9-[(3-methylbutanoyl)amino]-L-glycero-L-altro-non-2-enonic acid; Homo sapiens [Magesh 2008]
- 0.57 mM for 5,7-dihydroxy-2-(4-hydroxyphenyl)-4H-chromen-4-one (in 50 mM Tris-HCl pH 7.5, at 25°C); Homo sapiens [Arioka 2010]
- 0.58 mM for 3-(acetylamino)-4-morpholin-4-ylbenzoic acid; Trypanosoma cruzi [Neres 2007]
- 0.6 mM for N-acetylneuraminic acid; Streptococcus pneumoniae [Parker 2009]
- 0.61 mM for Galp(beta1,2)[Galp(beta1,3)]Galp(beta1,6)[Galf(beta1,4)]GlcNAcol; Trypanosoma cruzi [Agusti 2007]
- 0.68 mM for (2R,3R,4S)-3-(acetylamino)-2-[(1S,2S)-3-[(cyclopropylcarbonyl)amino]-1,2-dihydroxypropyl]-4-hydroxy-3,4-dihydro-2H-pyran-6-carboxylic acid; Homo sapiens [Magesh 2008]
- 0.7 mM for 3-amino-4-(benzylthio)benzoic acid; Trypanosoma cruzi [Neres 2007]
- 0.7 mM for Galp(beta1,2)[Galp(beta1,3)]Galp(beta1,6)[Galf(beta1,4)]GlcNAcOBn; Trypanosoma cruzi [Agusti 2007]
- 0.71 mM for 1,8-dihydroxyanthracene-9,10-dione (in 50 mM Tris-HCl pH 7.5, at 25°C); Trypanosoma cruzi [Arioka 2010]
- 0.74 mM for 3-amino-4-(pyridin-3-ylamino)benzoic acid; Trypanosoma cruzi [Neres 2007]
- 0.76 mM for 1,3,8-trihydroxy-6-methylanthracene-9,10-dione (in 50 mM Tris-HCl pH 7.5, at 25°C); Homo sapiens [Arioka 2010]
- 0.76 mM for 3-[(diaminomethylene)amino]-4-[(methylamino)carbonyl]benzoic acid; Trypanosoma cruzi [Neres 2007]
- 0.76 mM for Galp(beta1,3)Galp(beta1,6)[Galf(beta1,4)]GlcNAc; Trypanosoma cruzi [Agusti 2007]
- 0.8 mM for 9,10-dioxo-9,10-dihydroanthracene-2-carboxylic acid (in 50 mM Tris-HCl pH 7.5, at 25°C); Homo sapiens [Arioka 2010]
- 0.85 mM for Galp(beta1,2)[Galp(beta1,3)]Galp(beta1,6)[Galf(beta1,4)]GlcNAc; Trypanosoma cruzi [Agusti 2007]
- 0.85 mM for Galp(beta1,2)Galf(beta1,4)GlcNAcOBn; Trypanosoma cruzi [Agusti 2007]
- 0.86 mM for Galp(beta1,2)[Galp(beta1,3)]Gal; Trypanosoma cruzi [Agusti 2007]
- 0.86 mM for Galp(beta1,6)[Galf(beta1,4)]GlcNAc; Trypanosoma cruzi [Agusti 2007]
- 0.89 mM for 5,7-dihydroxy-2-phenyl-4H-chromen-4-one (in 50 mM Tris-HCl pH 7.5, at 25°C); Homo sapiens [Arioka 2010]
- 0.89 mM for 5-hydroxy-2-(4-hydroxyphenyl)-7-methoxy-4H-chromen-4-one (in 50 mM Tris-HCl pH 7.5, at 25°C); Homo sapiens [Arioka 2010]
- 0.93 mM for Galp(beta1,2)[Galp(beta1,3)]Galol; Trypanosoma cruzi [Agusti 2007]
- 0.94 mM for Galp(beta1,6)[Galf(beta1,4)]GlcNAcol; Trypanosoma cruzi [Agusti 2007]
- 0.98 mM for Galp(beta1,6)GlcNAcol; Trypanosoma cruzi [Agusti 2007]
- 1 mM for 1,8-dihydroxyanthracene-9,10-dione (IC50 above 1.0 mM, in 50 mM Tris-HCl pH 7.5, at 25°C); Homo sapiens [Arioka 2010]
- 1 mM for 2,6-anhydro-9-azido-5-(2-azidoacetamido)-3,5,9-trideoxy-D-glycero-D-galacto-non-2-enonic acid (IC50 above 1.0 mM, with Neu5Acalpha(2->3)Galbeta-4-nitrophenyl as substrate, at pH 5.0 and 37°C); Streptococcus pneumoniae [Khedri 2012]
- 1 mM for 2-(3,4-dihydroxyphenyl)-4H-chromene-3,5,7-triol (IC50 above 1.0 mM, in 50 mM Tris-HCl pH 7.5, at 25°C); Homo sapiens, Trypanosoma cruzi [Arioka 2010]
- 1 mM for 3-[(aminoacetyl)amino]-4-(benzylthio)benzoic acid; Trypanosoma cruzi [Neres 2007]
- 1 mM for 5,7-dihydroxy-2-(4-methoxyphenyl)-4H-chromen-4-one (IC50 above 1.0 mM, in 50 mM Tris-HCl pH 7.5, at 25°C); Homo sapiens, Trypanosoma cruzi [Arioka 2010]
- 1 mM for 5-acetamido-9-aminopropyl-2,6-anhydro-3,5,9-trideoxy-D-glycero-D-galacto-non-2-enonic acid (IC50 above 1.0 mM, with Neu5Acalpha(2->3)Galbeta-4-nitrophenyl as substrate, at pH 5.0 and 37°C); Clostridium perfringens, Vibrio cholerae [Khedri 2012]
- 1 mM for 5-acetamido-9-aminopropyl-2,6-anhydro-3,5,9-trideoxy-D-glycero-D-galacto-non-2-enonic acid (IC50 above 1.0 mM, with Neu5Acalpha(2->6)Galbeta4-nitrophenyl as substrate, at pH 5.0 and 37°C); Clostridium perfringens, Vibrio cholerae [Khedri 2012]
- 1 mM for 5-hydroxy-2-(4-hydroxyphenyl)-4H-chromen-4-one (IC50 above 1.0 mM, in 50 mM Tris-HCl pH 7.5, at 25°C); Homo sapiens, Trypanosoma cruzi [Arioka 2010]
- 1 mM for 5-hydroxy-2-(4-hydroxyphenyl)-7-methoxy-4H-chromen-4-one (IC50 above 1.0 mM, in 50 mM Tris-HCl pH 7.5, at 25°C); Homo sapiens, Trypanosoma cruzi [Arioka 2010]
- 1 mM for 5-methyl-4-methylidene-2-phenyl-4H-chromene (IC50 above 1.0 mM, in 50 mM Tris-HCl pH 7.5, at 25°C); Homo sapiens, Trypanosoma cruzi [Arioka 2010]
- 1 mM for 7-hydroxy-2-(4-hydroxyphenyl)-4H-chromen-4-one (IC50 above 1.0 mM, in 50 mM Tris-HCl pH 7.5, at 25°C); Trypanosoma cruzi [Arioka 2010]
- 1.1 mM for 5-acetamido-2,6-anhydro-3,5-dideoxy-9-O-methyl-D-glycero-D-galacto-non-2-enonic acid (with Neu5Acalpha(2->3)Galbeta-4-nitrophenyl as substrate, at pH 5.0 and 37°C); Homo sapiens [Khedri 2012]
- 1.11 mM for Galp(beta1,6)GlcNAcOBn; Trypanosoma cruzi [Agusti 2007]
- 1.13 mM for Galp(beta1,2)[Galp(beta1,3)]GalOBn; Trypanosoma cruzi [Agusti 2007]
- 1.14 mM for Galp(beta1,3)Galp(beta1,6)[Galf(beta1,4)]GlcNAcOBn; Trypanosoma cruzi [Agusti 2007]
- 1.2 mM for 2,6-anhydro-9-azido-5-(2-azidoacetamido)-3,5,9-trideoxy-D-glycero-D-galacto-non-2-enonic acid (with Neu5Acalpha(2->6)Galbeta4-nitrophenyl as substrate, at pH 5.0 and 37°C); Clostridium perfringens [Khedri 2012]
- 1.2 mM for 3-amino-4-[(phenylacetyl)amino]benzoic acid; Trypanosoma cruzi [Neres 2007]
- 1.26 mM for Galp(beta1,3)Galp(beta1,6)[Galf(beta1,4)]GlcNAcol; Trypanosoma cruzi [Agusti 2007]
- 1.33 mM for Galp(beta1,6)[Galf(beta1,4)]GlcNAc; Trypanosoma cruzi [Agusti 2007]
- 1.4 mM for 2,6-anhydro-9-azido-3,5,9-trideoxy-5-(2-hydroxyacetamido)-D-glycero-D-galacto-non-2-enonic acid (with Neu5Acalpha(2->6)Galbeta4-nitrophenyl as substrate, at pH 5.0 and 37°C); Clostridium perfringens [Khedri 2012]
- 1.6 mM for 2,6-anhydro-9-azido-5-(2-azidoacetamido)-3,5,9-trideoxy-D-glycero-D-galacto-non-2-enonic acid (with Neu5Acalpha(2->3)Galbeta-4-nitrophenyl as substrate, at pH 5.0 and 37°C); Clostridium perfringens [Khedri 2012]
- 1.67 mM for Galp(beta1,2)Galf(beta1,4)GlcNAcol; Trypanosoma cruzi [Agusti 2007]
- 1.9 mM for 2,6-anhydro-9-azido-3,5,9-trideoxy-5-(2-hydroxyacetamido)-D-glycero-D-galacto-non-2-enonic acid (with Neu5Acalpha(2->3)Galbeta-4-nitrophenyl as substrate, at pH 5.0 and 37°C); Clostridium perfringens [Khedri 2012]
- 10 mM for 2,6-anhydro-9-azido-3,5,9-trideoxy-5-(2-hydroxyacetamido)-D-glycero-D-galacto-non-2-enonic acid (IC50 above 10 mM, with Neu5Acalpha(2->3)Galbeta-4-nitrophenyl as substrate, at pH 5.0 and 37°C); Streptococcus pneumoniae, Salmonella enterica subsp. enterica serovar Typhimurium [Khedri 2012]
- 10 mM for 5-acetamido-9-aminopropyl-2,6-anhydro-3,5,9-trideoxy-D-glycero-D-galacto-non-2-enonic acid (IC50 above 10 mM, with Neu5Acalpha(2->3)Galbeta-4-nitrophenyl as substrate, at pH 5.0 and 37°C); Homo sapiens [Khedri 2012]
- 16 mM for 2,6-anhydro-9-azido-5-(2-azidoacetamido)-3,5,9-trideoxy-D-glycero-D-galacto-non-2-enonic acid (with Neu5Acalpha(2->3)Galbeta-4-nitrophenyl as substrate, at pH 5.0 and 37°C); Salmonella enterica subsp. enterica serovar Typhimurium [Khedri 2012]
- 2.1 mM for 2,6-anhydro-3-deoxy-D-glycero-D-galacto-non-2-enonic acid (pH 5.5, 37°C); Homo sapiens [Li 2011a]
- 2.22 mM for Galp(beta1,6)GlcNAc; Trypanosoma cruzi [Agusti 2007]
- 2.3 mM for 5-acetamido-9-aminopropyl-2,6-anhydro-3,5,9-trideoxy-D-glycero-D-galacto-non-2-enonic acid (with Neu5Acalpha(2->3)Galbeta-4-nitrophenyl as substrate, at pH 5.0 and 37°C); Salmonella enterica subsp. enterica serovar Typhimurium [Khedri 2012]
- 2.4 mM for 5-acetamido-9-aminopropyl-2,6-anhydro-3,5,9-trideoxy-D-glycero-D-galacto-non-2-enonic acid (with Neu5Acalpha(2->6)Galbeta4-nitrophenyl as substrate, at pH 5.0 and 37°C); Homo sapiens [Khedri 2012]
- 3 mM for 5-acetamido-2,6-anhydro-3,5-dideoxy-9-O-methyl-D-glycero-D-galacto-non-2-enonic acid (with Neu5Acalpha(2->3)Galbeta-4-nitrophenyl as substrate, at pH 5.0 and 37°C); Streptococcus pneumoniae [Khedri 2012]
- 3.3 mM for 5-acetamido-2,6-anhydro-9-azido-3,5,9-trideoxy-D-glycero-D-galacto-non-2-enonic acid (with Neu5Acalpha(2->3)Galbeta-4-nitrophenyl as substrate, at pH 5.0 and 37°C); Streptococcus pneumoniae [Khedri 2012]
- 3.7 mM for 2-deoxy-2,3-dehydro-N-acetylneuraminic acid (with Neu5Acalpha(2->3)Galbeta-4-nitrophenyl as substrate, at pH 5.0 and 37°C); Streptococcus pneumoniae [Khedri 2012]
- 4.43 mM for Galp(beta1,2)Galf(beta1,4)GlcNAc; Trypanosoma cruzi [Agusti 2007]
- 5 mM for 4-acetamido-5-(biphenyl-4-ylcarboxamido)-2-fluorobenzoic acid (IC50 above 5 mM, isoform NEU3); Homo sapiens [Magesh 2009]
- 5 mM for 4-acetamido-5-(biphenyl-4-ylcarboxamido)-2-fluorobenzoic acid (IC50 above 5 mM, isoform NEU4); Homo sapiens [Magesh 2009]
- 5.4 mM for 5-acetamido-9-aminopropyl-2,6-anhydro-3,5,9-trideoxy-D-glycero-D-galacto-non-2-enonic acid (with Neu5Acalpha(2->3)Galbeta-4-nitrophenyl as substrate, at pH 5.0 and 37°C); Streptococcus pneumoniae [Khedri 2012]

KM:
- analysis of Michaelis enzyme-substrate complexes; Trypanosoma cruzi [Amaya 2004]
- kinetics; Cricetulus griseus, influenza A virus [Muething 2001, Chou 2000, Johansson 2003]
- kinetics and thermodynamics of wild-type and mutant enzymes; Avian orthoavulavirus 1 [Ferreira 2004]
- 0.000023 mM for phenyl beta-sialoside (pH 5.25, 37°C, mutant enzyme Y370G); Micromonospora viridifaciens [Watson 2006]
- 0.000045 mM for phenyl alpha-sialoside (pH 5.25, 37°C, mutant enzyme Y370G); Micromonospora viridifaciens [Watson 2006]
- 0.00017 mM for 4-methylumbelliferyl-alpha-D-N-acetylneuraminic acid (pH 6.5, 37°C); Trypanosoma evansi [Nok 2003b]
- 0.0029 mM for fetuin (pH 5.5, 37°C); Trypanosoma evansi [Nok 2003b]
- 0.0049 mM for alpha(2-3)-sialyllactose (pH 6.5, 37°C); Trypanosoma evansi [Nok 2003b]
- 0.0063 mM for 2-(4-methylumbelliferyl)-alpha-D-N-acetylneuraminic acid (wild-type); unidentified influenza virus [Collins 2008]
- 0.0075 mM for 2-(4-methylumbelliferyl)-alpha-D-N-acetylneuraminic acid (mutant Y252H); unidentified influenza virus [Collins 2008]
- 0.008 mM for fetuin; Clostridium chauvoei [Useh 2006]
- 0.01 mM for alpha1-Acid glycoprotein; Streptococcus oralis [Byers 2000]
- 0.01 mM for GQ1; Bos taurus [Preti 1974]
- 0.01506 mM for 4-methylumbelliferyl N-acetylneuraminic acid (mutant enzyme V94I, at 37°C, pH not specified in the publication); unidentified influenza virus [Tu 2018]
- 0.018 mM for 2-(4-methylumbelliferyl)-alpha-D-N-acetylneuraminic acid (recombinant head domain, pH 6.5, 37°C); unidentified influenza virus [Yongkiettrakul 2009]
- 0.018 mM for 2-(4-methylumbelliferyl)-alpha-D-N-acetylneuraminic acid (wild-type, pH 6.5, 37°C); unidentified influenza virus [Yongkiettrakul 2009]
- 0.018 mM for 4-methylumbelliferyl alpha-D-N-acetylneuraminic acid (recombinant mutant H277F, pH 5.0, 37°C); Homo sapiens [Albohy 2010]
- 0.0187 mM for 4-methylumbelliferyl-alpha-D-N-acetylneuraminic acid (in 70 mM sodium citrate, at pH 7.0 and 37°C); Treponema denticola [Kurniyati 2013]
- 0.02 mM for 4-methylumbelliferyl N-acetylneuraminic acid (wild type enzyme, at 37°C, pH not specified in the publication); unidentified influenza virus [Tu 2018]
- 0.02 mM for GD1a; Bos taurus [Preti 1974]
- 0.021 mM for 4-methylumbelliferyl alpha-D-N-acetylneuraminic acid (recombinant mutant A160G, pH 5.0, 37°C); Homo sapiens [Albohy 2010]
- 0.021 mM for N[(5-acetamido-3,5-dideoxy-D-glycero-alpha-D-galacto-non-2-ulopyranosyl)onate]pyridinium (pH 6.0, 37°C); influenza A virus [Chou 2000]
- 0.027 mM for 2-(4-methylumbelliferyl)-alpha-D-N-acetylneuraminic acid (mutant H274Y); unidentified influenza virus [Collins 2008]
- 0.028 mM for 2'-(4-methylumbelliferyl)-alpha-D-N-acetylneuraminic acid (pH 4.6, 37°C, native wild-type enzyme); Human respirovirus 1 [Wang 2001]
- 0.02982 mM for 4-methylumbelliferyl alpha-D-N-acetylneuraminic acid (at pH 5.5 and 37°C); influenza A virus H1N1 [Prevato 2015]
- 0.03 mM for 4-nitrophenyl alpha-sialoside (mutant D59A, hydrolysis, pH 7.6, 25°C); Trypanosoma cruzi [Damager 2008]
- 0.03 mM for GT1b; Bos taurus [Preti 1974]
- 0.032 mM for 4-methylumbelliferyl alpha-D-N-acetylneuraminic acid (recombinant mutant R48S, pH 5.0, 37°C); Homo sapiens [Albohy 2010]
- 0.033 mM for 4-methylumbelliferyl alpha-D-N-acetylneuraminic acid (recombinant mutant R48N, pH 5.0, 37°C); Homo sapiens [Albohy 2010]
- 0.038 mM for 4-methylumbelliferyl alpha-D-N-acetylneuraminic acid (recombinant mutant E51S, pH 5.0, 37°C); Homo sapiens [Albohy 2010]
- 0.04 mM for 4-methylumbelliferyl-3-deoxy-D-glycero-D-galactononulosonic acid; Sphingobacterium multivorum [Terada 1997]
- 0.04 mM for GM2; Homo sapiens [Tallman J.F.; Brady 1973]
- 0.04493 mM for 4-methylumbelliferyl alpha-D-N-acetylneuraminic acid (at pH 5.5 and 37°C); influenza A virus H5N1 [Prevato 2015]
- 0.045 mM for 4-methylumbelliferyl alpha-D-N-acetylneuraminic acid (recombinant wild-type enzyme, pH 5.0, 37°C); Homo sapiens [Albohy 2010]
- 0.049 mM for 4-methylumbelliferyl alpha-D-N-acetylneuraminic acid (wild type enzyme, at 37°C, pH not specified in the publication); influenza A virus H1N1 [Lloren 2019]
- 0.05 mM for Galp(beta1,6)GlcNAcOBn; Trypanosoma cruzi [Agusti 2007]
- 0.053 mM for 2-(4-methylumbelliferyl)-alpha-D-N-acetylneuraminic acid (mutant N294S); unidentified influenza virus [Collins 2008]
- 0.059 mM for 4-methylumbelliferyl-alpha-D-N-acetylneuraminic acid (pH 5.5, 37°C); Entamoeba histolytica [Nok 2003a]
- 0.06 mM for (trifluoromethyl)umbelliferyl alpha-sialoside (wild-type, hydrolysis, pH 7.6, 25°C); Trypanosoma cruzi [Damager 2008]
- 0.06 mM for 4-methylumbelliferyl N-acetyl-alpha-D-neuraminic acid (at pH 6.5 and 50°C); Bacteroides fragilis [Guo 2018]
- 0.06 mM for fetuin; unidentified influenza virus [Arora 1986]
- 0.06 mM for GM1; Oryctolagus cuniculus [Chen 1994]
- 0.063 mM for alpha(2-3')-sialyllactose (recombinant enzyme, pH 6.8, 37°C); Pasteurella multocida [Mizan 2000]
- 0.07 mM for 4-methylumbelliferyl-alpha-D-N-acetylneuraminic acid; Sus scrofa [Kobayashi 2000]
- 0.078 mM for 2'-(4-methylumbelliferyl) alpha-D-N-acetylneuraminic acid (in 50 mM Tris-HCl pH7.5, at 25°C); Homo sapiens, Trypanosoma cruzi [Arioka 2010]
- 0.08 mM for 4-methylumbelliferyl-alpha-D-N-acetylneuraminic acid (DSM 756, large salidase and A99, large salidase); Clostridium perfringens [Roggentin 1995]
- 0.08 mM for 5-bromo-4-chloro-indolyl beta-D-galactopyranosyl-alpha-2,6-N-acetyl-neuraminic acid (isoform Am0707, at pH 6.5 and 37°C); Akkermansia muciniphila [Huang 2015]
- 0.08 mM for Galp(beta1,2)[Galp(beta1,3)]Gal; Trypanosoma cruzi [Agusti 2007]
- 0.08 mM for Galp(beta1,6)[Galf(beta1,4)]GlcNAcol; Trypanosoma cruzi [Agusti 2007]
- 0.08 mM for Galp(beta1,6)GlcNAcol; Trypanosoma cruzi [Agusti 2007]
- 0.083 mM for glucomacropeptide (37°C, sialidase isoenzyme NA2); Glutamicibacter nicotianae [Abrashev 2005]
- 0.09 mM for 4-methylumbelliferyl-alpha-D-N-acetylneuraminic acid; Homo sapiens, Clostridium chauvoei [Hiraiwa 1987, Heuermann 1991]
- 0.09 mM for Galp(beta1,2)Galf(beta1,4)GlcNAcol; Trypanosoma cruzi [Agusti 2007]
- 0.09 mM for GM3; Oryctolagus cuniculus [Chen 1994]
- 0.09 mM for GT1; Homo sapiens [Tallman J.F.; Brady 1973]
- 0.1 mM for 4-methylumbelliferyl-alpha-D-N-acetylneuraminic acid; Actinomyces viscosus [Teufel 1989]

Enzyme: EC 3.2.1.18: exo-alpha-sialidase.

References:
[Teufel 1989] Teufel, M.; Roggentin, P.; Schauer, R. Properties of sialidase isolated from Actinomyces viscosus DSM 43798 (1989), Biol. Chem. Hoppe-Seyler, 370, 435-443.
[Hiraiwa 1987] Hiraiwa, M.; Uda, Y.; Nishizawa, M.; Miyatake, T. Human placental sialidase: partial purification and characterization (1987), J. Biochem., 101, 1273-1279.
[Arora 1986] Arora, D.J.S.; Gabriel, L.F. Characterization of influenza virus neuraminidase with haemagglutinin activity and its comparison with that of viral neuraminidase (1986), Biochim. Biophys. Acta, 884, 73-83.
[Preti 1974] Preti, A.; Lombardo, A.; Cestaro, B.; Zambotti, S.; Tettamanti, G. Studies on brain membrane-bound neuraminidase (1974), Biochim. Biophys. Acta, 350, 406-414.
[Tallman J.F.; Brady 1973] Tallman J.F.; Brady, R.O. The purification and properties of a mammalian neuraminidase (sialidase) (1973), Biochim. Biophys. Acta, 293, 434-443.
[Chen 1994] Chen, X.G.; Nagai, T.; Yamada, H. Sialidase in rabbit blood (1994), Eur. J. Biochem., 221, 655-664.
[Terada 1997] Terada, T.; Kitajima, K.; Inoue, S.; Wilson, J.C.; Norton, A.K.; Kong, D.C.M.; Thomson, R.J.; von Itzstein, M.; Inoue, Y. Catalysis by a new sialidase, deaminoneuraminic acid residue-cleaving enzyme (KDNase Sm), initially forms a less stable alpha-anomer of 3-deoxy-D-glycero-D-galacto-nonulosonic acid and is strongly inhibited by the transition state analogue, 2-deoxy-2,3-didehydro-D-glycero-D-galacto-2-nonulopyranosonic acid, but not by 2-deoxy-2,3-didehydro-N-acetylneuraminic acid (1997), J. Biol. Chem., 272, 5452-5456.
[Roggentin 1995] Roggentin, P.; Kleineidam, R.G.; Schauer, R. Diversity in the properties of two sialidase isoenzymes produced by Clostridium perfringens spp. (1995), Biol. Chem. Hoppe-Seyler, 376, 569-575.
[Kobayashi 2000] Kobayashi, T.; Ito, M.; Ikeda, K.; Tannaka, K.; Saito, M. Purification and characterization of a membrane-bound sialidase from pig liver (2000), J. Biochem., 127, 569-575.
[Byers 2000] Byers, H.L.; Tarelli, E.; Homer, K.A.; Beighton, D. Isolation and characterisation of sialidase from strain of Streptococcus oralis (2000), J. Med. Microbiol., 49, 235-244.
[Heuermann 1991] Heuermann, D.; Roggentin, P.; Kleineidam, R.G.; Schauer, R. Purification and characterization of a sialidase from Clostridium chauvoei NC08596 (1991), Glycoconj. J., 8, 95-101.
[Muething 2001] Muething, J.; Burg, M. Characterization of cytosolic sialidase from Chinese hamster ovary cells: part II. Substrate specificity for gangliosides (2001), Carbohydr. Res., 330, 347-356.
[Chou 2000] Chou, D.T.H.; Watson, J.N.; Scholte, A.A.; Borgford, T.J.; Bennet, A.J. Effect of neutral pyridine leaving groups on the mechanisms of influenza type A viral sialidase-catalyzed and spontaneous hydrolysis reactions of alpha-D-N-acetylneuraminides (2000), J. Am. Chem. Soc., 122, 8357-8364.
[Mizan 2000] Mizan, S.; Henk, A.; Stallings, A.; Maier, M.; Lee, M.D. Cloning and characterization of sialidases with 2-6' and 2-3' sialyl lactose specificity from Pasteurella multocida (2000), J. Bacteriol., 182, 6874-6883.
[Johansson 2003] Johansson, B.E.; Brett, I.C. Variation in the divalent cation requirements of influenza A virus N2 neuraminidases (2003), J. Biochem., 134, 345-352.
[Ferreira 2004] Ferreira, L.; Munoz-Barroso, I.; Marcos, F.; Shnyrov, V.L.; Villar, E. Sialidase, receptor-binding and fusion-promotion activities of Newcastle disease virus haemagglutinin-neuraminidase glycoprotein: a mutational and kinetic study (2004), J. Gen. Virol., 85, 1981-1988.
[Wang 2001] Wang, Z.M.; Tong, L.L.; Grant, D.; Cihlar, T. Expression and characterization of soluble human parainfluenza virus type 1 hemagglutinin-neuraminidase glycoprotein (2001), J. Virol. Methods, 98, 53-61.
[Nok 2003a] Nok, A.J.; Rivera, W. Characterization of sialidase from Entamoaeba hystolitica and possible pathogenic role in amebiasis (2003), Parasitol. Res., 89, 302-307.
[Amaya 2004] Amaya, M.F.; Watts, A.G.; Damager, I.; Wehenkel, A.; Nguyen, T.; Buschiazzo, A.; Paris, G.; Frasch, A.C.; Withers, S.G.; Alzari, P.M. Structural insights into the catalytic mechanism of Trypanosoma cruzi trans-sialidase (2004), Structure, 12, 775-784.
[Nok 2003b] Nok, A.J.; Nzelibe, H.C.; Yako, S.K. Trypanosoma evansi sialidase: surface localization, properties and hydrolysis of ghost red blood cells and brain cells-implications in trypanosomiasis (2003), Z. Naturforsch. C, 58, 594-601.
[Abrashev 2005] Abrashev, I.; Dulguerova, G.; Dolashka-Angelova, P.; Voelter, W. Purification and characterization of a novel sialidase from a strain of Arthrobacter nicotianae (2005), J. Biochem., 137, 365-371.
[Watson 2006] Watson, J.N.; Indurugalla, D.; Cheng, L.L.; Narine, A.A.; Bennet, A.J. The hydrolase and transferase activity of an inverting mutant sialidase using non-natural beta-sialoside substrates (2006), Biochemistry, 45, 13264-13275.
[Neres 2007] Neres, J.; Bonnet, P.; Edwards, P.N.; Kotian, P.L.; Buschiazzo, A.; Alzari, P.M.; Bryce, R.A.; Douglas, K.T. Benzoic acid and pyridine derivatives as inhibitors of Trypanosoma cruzi trans-sialidase (2007), Bioorg. Med. Chem., 15, 2106-2119.
[Agusti 2007] Agusti, R.; Giorgi, M.E.; Mendoza, V.M.; Gallo-Rodriguez, C.; de Lederkremer, R.M. Comparative rates of sialylation by recombinant trans-sialidase and inhibitor properties of synthetic oligosaccharides from Trypanosoma cruzi mucins-containing galactofuranose and galactopyranose (2007), Bioorg. Med. Chem., 15, 2611-2616.
[Magesh 2008] Magesh, S.; Moriya, S.; Suzuki, T.; Miyagi, T.; Ishida, H.; Kiso, M. Design, synthesis, and biological evaluation of human sialidase inhibitors. Part 1: selective inhibitors of lysosomal sialidase (NEU1) (2008), Bioorg. Med. Chem. Lett., 18, 532-537.
[Useh 2006] Useh, N.M.; Ajanusi, J.O.; Esievo, K.A.; Nok, A.J. Characterization of a sialidase (neuraminidase) isolated from Clostridium chauvoei (Jakari strain) (2006), Cell Biochem. Funct., 24, 347-352.
[Damager 2008] Damager, I.; Buchini, S.; Amaya, M.F.; Buschiazzo, A.; Alzari, P.; Frasch, A.C.; Watts, A.; Withers, S.G. Kinetic and mechanistic analysis of Trypanosoma cruzi trans-sialidase reveals a classical ping-pong mechanism with acid/base catalysis (2008), Biochemistry, 47, 3507-3512.
[Neres 2009] Neres, J.; Brewer, M.L.; Ratier, L.; Botti, H.; Buschiazzo, A.; Edwards, P.N.; Mortenson, P.N.; Charlton, M.H.; Alzari, P.M.; Frasch, A.C.; Bryce, R.A.; Douglas, K.T. Discovery of novel inhibitors of Trypanosoma cruzi trans-sialidase from in silico screening (2009), Bioorg. Med. Chem. Lett., 19, 589-596.
[Yongkiettrakul 2009] Yongkiettrakul, S.; Boonyapakron, K.; Jongkaewwattana, A.; Wanitchang, A.; Leartsakulpanich, U.; Chitnumsub, P.; Eurwilaichitr, L.; Yuthavong, Y. Avian influenza A/H5N1 neuraminidase expressed in yeast with a functional head domain (2009), J. Virol. Methods, 156, 44-51.
[Collins 2008] Collins, P.J.; Haire, L.F.; Lin, Y.P.; Liu, J.; Russell, R.J.; Walker, P.A.; Skehel, J.J.; Martin, S.R.; Hay, A.J.; Gamblin, S.J. Crystal structures of oseltamivir-resistant influenza virus neuraminidase mutants (2008), Nature, 453, 1258-1261.
[Ryu 2010] Ryu, Y.B.; Kim, J.H.; Park, S.J.; Chang, J.S.; Rho, M.C.; Bae, K.H.; Park, K.H.; Lee, W.S. Inhibition of neuraminidase activity by polyphenol compounds isolated from the roots of Glycyrrhiza uralensis (2010), Bioorg. Med. Chem. Lett., 20, 971-974.
[Magesh 2009] Magesh, S.; Savita, V.; Moriya, S.; Suzuki, T.; Miyagi, T.; Ishida, H.; Kiso, M. Human sialidase inhibitors: design, synthesis, and biological evaluation of 4-acetamido-5-acylamido-2-fluoro benzoic acids (2009), Bioorg. Med. Chem., 17, 4595-4603.
[Arioka 2010] Arioka, S.; Sakagami, M.; Uematsu, R.; Yamaguchi, H.; Togame, H.; Takemoto, H.; Hinou, H.; Nishimura, S. Potent inhibitor scaffold against Trypanosoma cruzi trans-sialidase (2010), Bioorg. Med. Chem., 18, 1633-1640.
[Nguyen 2010] Nguyen, P.H.; Nguyen, T.N.; Kang, K.W.; Ndinteh, D.T.; Mbafor, J.T.; Kim, Y.R.; Oh, W.K. Prenylated pterocarpans as bacterial neuraminidase inhibitors (2010), Bioorg. Med. Chem., 18, 3335-3344.
[Parker 2009] Parker, D.; Soong, G.; Planet, P.; Brower, J.; Ratner, A.J.; Prince, A. The NanA neuraminidase of Streptococcus pneumoniae is involved in biofilm formation (2009), Infect. Immun., 77, 3722-3730.
[Liu 2011] Liu, Y.; Jing, F.; Xu, Y.; Xie, Y.; Shi, F.; Fang, H.; Li, M.; Xu, W. Design, synthesis and biological activity of thiazolidine-4-carboxylic acid derivatives as novel influenza neuraminidase inhibitors (2011), Bioorg. Med. Chem., 19, 2342-2348.
[Albohy 2010] Albohy, A.; Li, M.D.; Zheng, R.B.; Zou, C.; Cairo, C.W. Insight into substrate recognition and catalysis by the human neuraminidase 3 (NEU3) through molecular modeling and site-directed mutagenesis (2010), Glycobiology, 20, 1127-1138.
[Li 2011a] Li, Y.; Cao, H.; Yu, H.; Chen, Y.; Lau, K.; Qu, J.; Thon, V.; Sugiarto, G.; Chen, X. Identifying selective inhibitors against the human cytosolic sialidase NEU2 by substrate specificity studies (2011), Mol. Biosyst., 7, 1060-1072.
[Li 2014] Li, J.; McClane, B.A. The sialidases of Clostridium perfringens type D strain CN3718 differ in their properties and sensitivities to inhibitors (2014), Appl. Environ. Microbiol., 80, 1701-1709.
[Kim 2014] Kim, J.H.; Ryu, Y.B.; Lee, W.S.; Kim, Y.H. Neuraminidase inhibitory activities of quaternary isoquinoline alkaloids from Corydalis turtschaninovii rhizome (2014), Bioorg. Med. Chem., 22, 6047-6052.
[Kurniyati 2013] Kurniyati, K.; Zhang, W.; Zhang, K.; Li, C. A surface-exposed neuraminidase affects complement resistance and virulence of the oral spirochaete Treponema denticola (2013), Mol. Microbiol., 89, 842-856.
[Khedri 2012] Khedri, Z.; Li, Y.; Cao, H.; Qu, J.; Yu, H.; Muthana, M.M.; Chen, X. Synthesis of selective inhibitors against V. cholerae sialidase and human cytosolic sialidase NEU2 (2012), Org. Biomol. Chem., 10, 6112-6120.
[Tu 2018] Tu, V.; Abed, Y.; Fage, C.; Baz, M.; Boivin, G. Impact of R152K and R368K neuraminidase catalytic substitutions on in vitro properties and virulence of recombinant A(H1N1)pdm09 viruses (2018), Antiviral Res., 154, 110-115 .
[Guo 2018] Guo, L.; Chen, X.; Xu, L.; Xiao, M.; Lu, L. Enzymatic synthesis of 6-sialyllactose, a dominant sialylated human milk oligosaccharide, by a novel exo-alpha-sialidase from Bacteroides fragilis NCTC9343 (2018), Appl. Environ. Microbiol., 84, e00071-18 .
[Huang 2015] Huang, K.; Wang, M.M.; Kulinich, A.; Yao, H.L.; Ma, H.Y.; Martinez, J.E.; Duan, X.C.; Chen, H.; Cai, Z.P.; Flitsch, S.L.; Liu, L.; Voglmeir, J. Biochemical characterisation of the neuraminidase pool of the human gut symbiont Akkermansia muciniphila (2015), Carbohydr. Res., 415, 60-65 .
[Lloren 2019] Lloren, K.K.S.; Kwon, J.J.; Choi, W.S.; Jeong, J.H.; Ahn, S.J.; Choi, Y.K.; Baek, Y.H.; Song, M.S. In vitro and in vivo characterization of novel neuraminidase substitutions in influenza A(H1N1)pdm09 virus identified using laninamivir-mediated in vitro selection (2019), J. Virol., 93, e01825-18.
[Prevato 2015] Prevato, M.; Ferlenghi, I.; Bonci, A.; Uematsu, Y.; Anselmi, G.; Giusti, F.; Bertholet, S.; Legay, F.; Telford, J.L.; Settembre, E.C.; Maione, D.; Cozzi, R. Expression and characterization of recombinant, tetrameric and enzymatically active influenza neuraminidase for the setup of an enzyme-linked lectin-based assay (2015), PLoS ONE, 10, e0135474 .